MNXR117717: RXN-12731.c

Reaction: dimethylselenopropanoate-amine (MNXM11411) + CO2 (MNXM13) = H(+) (MNXM1) + Se-methyl-L-selenomethionine (MNXM81721)
Mass and charge balanced.
Compounds:
- dimethylselenopropanoate-amine (MNXM11411; metacycM:CPD-13719), C5H15NSe, charge 2, SMILES C[Se+](C)CCC[NH3+]
- CO2 (MNXM13; chebi:16526), CO2, charge 0, SMILES O=C=O
- H(+) (MNXM1; mnx:PROTON), H, charge 1, SMILES [H+]
- Se-methyl-L-selenomethionine (MNXM81721; chebi:28513), C6H14NO2Se, charge 1, SMILES C[Se+](C)CC[C@H](N)C(=O)O
EC numbers: 4.1.1

The same reaction in each source database:
- MetaCyc RXN-12731: Se-methyl-Se-L-methionine + H+ => dimethylselenopropanoate-amine + CO2
- ModelSEED rxn23137 (RXN-12731.c): H+ + Se-Methylselenomethionine = CO2 + DMSeP-amine
